Transcriptomic Profile of New Gene Markers Encoding Proteins Responsible for Structure of Porcine Ovarian Granulosa Cells
Transcriptomic Profile of New Gene Markers Encoding Proteins Responsible for Structure of Porcine Ovarian Granulosa Cells. Jakub Kulus, et al. Biology (Basel). 2021 Nov;10(11):1214. PMC8615192, F4

Focal adhesion signaling pathway, KEGG pathway. KEGG, Kyoto Encyclopedia of Genes and Genomes. Copyright permission obtained.

Automatic matches of the figure's words to Homo sapiens gene names (unchecked): SHE, GRB2, VASP, ILK, CRK, BAD, JUN, ELK1
Automatic matches of the figure's words to Mus musculus gene names (unchecked): She, Grb2, Vasp, Ilk, Crk, Rep1, Bad, Jun, Elk1, fa
